Flavonol-7-O-beta-D-glucosides (cpd27082) in ModelSEED biochemistry

formula C21H11O9R8, charge -1; SMILES *c1c(*)c(*)c(-c2oc3c(*)c(O[C@@H]4O[C@H](CO)[C@@H](O)[C@H](O)[C@H]4O)c(*)c(*)c3c(=O)c2[O-])c(*)c1*

Synonyms: a flavonol-7-O-beta-D-glucosides

MetaCyc Flavonol-7-O-beta-D-glucosides

Formed in:
- Flavonols + UDP-GLUCOSE <=> UDP + Flavonol-7-O-beta-D-glucosides (rxn17582, EC 2.4.1.237)
- UDP-glucose + Flavonols <=> UDP + H+ + Flavonol-7-O-beta-D-glucosides (rxn47721)